CD19-VAV1-PIK3R1 complex
Homo sapiens, CORUM

The authors show that cross-linking of CD19 on surface Ig-negative B cell precursors and surface Ig-positive immature B cells results in the rapid tyrosine phosphorylation of Vav and a concomitant physical association of Vav with CD19 and PI 3-kinase.

Synonyms: CD19-Vav-PI 3-kinase (p85 subunit) complex
Functions: B cell differentiation; phosphatidylinositol-mediated signaling; regulation of immune response
Cell line: early B-lineage cells
Purification: coimmunoprecipitation
Reference: PMID 7528218

Subunits (3):
- CD19 (CD19 molecule): B-lymphocyte antigen CD19
- PIK3R1 (phosphoinositide-3-kinase regulatory subunit 1): Phosphatidylinositol 3-kinase regulatory subunit alpha
- VAV1 (vav guanine nucleotide exchange factor 1): Proto-oncogene vav
